RHEA:76923: 2-methylcyclopentanamine + NADP(+) + H2O = 2-methylcyclopentanone + NH4(+) + NADPH + H(+)

Left side:
- 2-methylcyclopentanamine [2-methylcyclopentammonium]: CHEBI:195395; formula C6H14N, charge 1; SMILES CC1CCCC1[NH3+]
- NADP(+) [NADP(3−)]: CHEBI:58349; formula C21H25N7O17P3, charge -3; SMILES NC(=O)c1ccc[n+]([C@@H]2O[C@H](COP(=O)([O-])OP(=O)([O-])OC[C@H]3O[C@@H](n4cnc5c(N)ncnc54)[C@H](OP(=O)([O-])[O-])[C@@H]3O)[C@@H](O)[C@H]2O)c1
- H2O [water]: CHEBI:15377; formula H2O, charge 0; SMILES O
Right side:
- 2-methylcyclopentanone: CHEBI:195393; formula C6H10O, charge 0; SMILES CC1CCCC1=O
- NH4(+) [ammonium]: CHEBI:28938; formula H4N, charge 1; SMILES [NH4+]
- NADPH [NADPH(4−)]: CHEBI:57783; formula C21H26N7O17P3, charge -4; SMILES NC(=O)C1=CN([C@@H]2O[C@H](COP(=O)([O-])OP(=O)([O-])OC[C@H]3O[C@@H](n4cnc5c(N)ncnc54)[C@H](OP(=O)([O-])[O-])[C@@H]3O)[C@@H](O)[C@H]2O)C=CC1
- H(+) [hydron]: CHEBI:15378; formula H, charge 1; SMILES [H+]
Reaction SMILES (left to right): CC1CCCC1[NH3+].NC(=O)C1=CC=C[N+]([C@@H]2O[C@H](COP(=O)([O-])OP(=O)([O-])OC[C@H]3O[C@@H](N4C=NC5=C4N=CN=C5N)[C@H](OP(=O)([O-])[O-])[C@@H]3O)[C@@H](O)[C@H]2O)=C1.[H]O[H]>>CC1CCCC1=O.[H][N+]([H])([H])[H].NC(=O)C1=CN([C@@H]2O[C@H](COP(=O)([O-])OP(=O)([O-])OC[C@H]3O[C@@H](N4C=NC5=C4N=CN=C5N)[C@H](OP(=O)([O-])[O-])[C@@H]3O)[C@@H](O)[C@H]2O)C=CC1.[H+]
Status: approved, chemically balanced.
Comment: Published in: Mayol, O., Bastard, K., Beloti, L., Frese, A., Turkenburg, J.P., Petit, J.L., Mariage, A., Debard, A., Pellouin, V., Perret, A., de Berardinis, V., Zaparucha, A., Grogan, G. and Vergne-Vaxelaire, C. A family of native amine dehydrogenases for the asymmetric reductive amination of ketones. Nature Catalysis 2 (2019) 324–333. DOI:10.1038/s41929-019-0249-z
Specific form of: a secondary alkyl amine + NADP(+) + H2O = a ketone + NH4(+) + NADPH + H(+) (RHEA:74179)
